Left side:
- (3S)-citramalate [L-citramalate(2−)] (inside): CHEBI:30936; formula C5H6O5, charge -2; SMILES C[C@](O)(CC(=O)[O-])C(=O)[O-]
- sulfate (outside): CHEBI:16189; formula O4S, charge -2; SMILES O=S(=O)([O-])[O-]
Right side:
- (3S)-citramalate [L-citramalate(2−)] (outside): CHEBI:30936; formula C5H6O5, charge -2; SMILES C[C@](O)(CC(=O)[O-])C(=O)[O-]
- sulfate (inside): CHEBI:16189; formula O4S, charge -2; SMILES O=S(=O)([O-])[O-]
Reaction SMILES (left to right): C[C@](O)(CC(=O)[O-])C(=O)[O-].O=S(=O)([O-])[O-]>>C[C@](O)(CC(=O)[O-])C(=O)[O-].O=S(=O)([O-])[O-]
Status: approved, transport across a membrane, chemically balanced.

Enzymes curated in Swiss-Prot (8 proteins, 6 organisms):
- Homo sapiens (Human): SLC25A14, Brain mitochondrial carrier protein 1 (O95258; experimental; PMID:31356773); SLC25A30, Kidney mitochondrial carrier protein 1 (Q5SVS4; experimental; PMID:31356773)
- Macaca fascicularis (Crab-eating macaque) (Cynomolgus monkey): SLC25A30, Kidney mitochondrial carrier protein 1 (Q8HXE3; by similarity)
- Mus musculus (Mouse): Slc25a30, Kidney mitochondrial carrier protein 1 (Q9CR58; by similarity); Slc25a14, Brain mitochondrial carrier protein 1 (Q9Z2B2; by similarity)
- Rattus norvegicus (Rat): Slc25a30, Kidney mitochondrial carrier protein 1 (Q5PQM9; by similarity)
- Xenopus laevis (African clawed frog): slc25a30, Kidney mitochondrial carrier protein 1 (Q6GQ22; by similarity)
- Xenopus tropicalis (Western clawed frog) (Silurana tropicalis): slc25a30, Kidney mitochondrial carrier protein 1 (Q5XGI1; by similarity)

Literature: PMID:31356773

These participants make up RHEA:73223: (3S)-citramalate(in) + sulfate(out) = (3S)-citramalate(out) + sulfate(in)
Specific form of: a dicarboxylate(in) + sulfate(out) = a dicarboxylate(out) + sulfate(in) (RHEA:76595)
